Organisms with evidence: Arabidopsis thaliana, Pseudomonas aeruginosa, Vibrio cholerae, Bacillus subtilis, Escherichia coli str. K-12 substr. MG1655, Yersinia enterocolitica, Catharanthus roseus, Enterococcus faecalis, Synechocystis sp. PCC 6803, Mycobacterium tuberculosis H37Rv, Rhodobacter capsulatus
Source: MetaCyc
The source copy stores no step order; order and directions below are inferred from shared metabolites.

Steps:
1. chorismate <=> isochorismate (EC 5.4.4.2)
   enzyme: isochorismate synthase [Arabidopsis thaliana], encoded by ICS1 (At1g74710); located in chloroplast
   enzyme: isochorismate synthase [Pseudomonas aeruginosa], encoded by pchA (PA4231)
   enzyme: vibriobactin-specific isochorismate synthase [Vibrio cholerae], encoded by vibC (VC_0773)
   enzyme: isochorismate synthase [Bacillus subtilis], encoded by menF (BSU30830), dhbC (BSU31990)
   enzyme: isochorismate synthase, gene not recorded; cofactors: Mg2+
   enzyme: isochorismate synthase [Escherichia coli], encoded by entC (b0593); cofactors: Mg2+
   enzyme: isochorismate synthase [Escherichia coli], encoded by menF (b2265); cofactors: Mg2+; inhibited by N-ethylmaleimide, 2-mercaptoethanol, L-dithiothreitol; located in cytosol
   enzyme: isochorismate synthase [Yersinia enterocolitica], encoded by irp9 (Q9X9I8)
   enzyme: isochorismate synthase [Catharanthus roseus], encoded by ICS
2. H+ + isochorismate + 2-oxoglutarate => 2-succinyl-5-enolpyruvoyl-6-hydroxy-3-cyclohexene-1-carboxylate + CO2 (EC 2.2.1.9)
   enzyme: 2-succinyl-6-hydroxy-2,4-cyclohexadiene-1-carboxylate synthase, gene not recorded (protein PHYLLO [multifunctional])
   enzyme: 2-succinyl-5-enolpyruvyl-6-hydroxy-3-cyclohexene-1-carboxylate synthase [Bacillus subtilis], encoded by menD (BSU30820)
   enzyme: 2-succinyl-5-enolpyruvyl-6-hydroxy-3-cyclohexene-1-carboxylate synthase, gene not recorded; cofactors: thiamine diphosphate, Mn2+
   enzyme: 2-succinyl-5-enolpyruvyl-6-hydroxy-3-cyclohexene-1-carboxylate synthase [Escherichia coli], encoded by menD (b2264); cofactors: thiamine diphosphate, Mg2+, Mn2+; inhibited by tetrahydrothiamine diphosphate
   enzyme: 2-succinyl-5-enolpyruvyl-6-hydroxy-3-cyclohexene-1-carboxylate synthase [Enterococcus faecalis], encoded by menD (EF_0448)
   enzyme: 2-succinyl-5-enolpyruvyl-6-hydroxy-3-cyclohexene-1-carboxylate synthase [Synechocystis sp. PCC 6803], encoded by menD (sll0603)
   enzyme: 2-succinyl-5-enolpyruvyl-6-hydroxy-3-cyclohexene-1-carboxylate synthase [Arabidopsis thaliana], encoded by PHYLLO; located in chloroplast
3. 2-succinyl-5-enolpyruvoyl-6-hydroxy-3-cyclohexene-1-carboxylate => (1R,6R)-6-hydroxy-2-succinylcyclohexa-2,4-diene-1-carboxylate + pyruvate (EC 4.2.99.20)
   enzyme: (1R,6R)-2-succinyl-6-hydroxy-2,4-cyclohexadiene-1-carboxylate synthase [Escherichia coli], encoded by menH (b2263); located in cytosol
   enzyme: (1R,6R)-2-succinyl-6-hydroxy-2,4-cyclohexadiene-1-carboxylate synthase, gene not recorded (protein PHYLLO [multifunctional])
   enzyme: (1R,6R)-2-succinyl-6-hydroxy-2,4-cyclohexadiene-1-carboxylate synthase [Arabidopsis thaliana], encoded by PHYLLO; located in chloroplast
4. (1R,6R)-6-hydroxy-2-succinylcyclohexa-2,4-diene-1-carboxylate => 2-succinylbenzoate + H2O (EC 4.2.1.113)
   enzyme: o-succinylbenzoate synthase, gene not recorded (protein PHYLLO [multifunctional])
   enzyme: o-succinylbenzoate synthase [Escherichia coli], encoded by menC (b2261); cofactors: Mg2+; located in cytosol
   enzyme: O-succinylbenzoate synthase, gene not recorded; cofactors: thiamine diphosphate, Mn2+
   enzyme: o-succinylbenzoate synthase [Bacillus subtilis], encoded by menC (BSU30780)
   enzyme: o-succinylbenzoate synthase [Arabidopsis thaliana], encoded by PHYLLO; located in chloroplast
5. 2-succinylbenzoate + coenzyme A + ATP => 4-(2'-carboxyphenyl)-4-oxobutyryl-CoA + AMP + diphosphate (EC 6.2.1.26)
   enzyme: 2-succinylbenzoate--CoA ligase [Enterococcus faecalis], encoded by menE (EF_0446)
   enzyme: o-succinylbenzoate--CoA ligase [Synechocystis sp. PCC 6803], encoded by menE (Q55182)
   enzyme: 2-succinylbenzoate--CoA ligase [Bacillus subtilis], encoded by menE (BSU30790)
   enzyme: o-succinylbenzoate—CoA ligase [Escherichia coli], encoded by menE (b2260); cofactors: Mg2+; inhibited by Fe2+, Hg2+, diethylpyrocarbonate; located in cytosol
6. H+ + 4-(2'-carboxyphenyl)-4-oxobutyryl-CoA => 1,4-dihydroxy-2-naphthoyl-CoA + H2O (EC 4.1.3.36)
   enzyme: naphthoyl-CoA synthase [Bacillus subtilis], encoded by menB (BSU30800)
   enzyme: 1,4-dihydroxy-2-naphthoyl-CoA synthase [Escherichia coli], encoded by menB (b2262); cofactors: hydrogencarbonate; inhibited by 1,4-dihydroxy-2-naphthoyl-CoA (competitive), nitrate (competitive); located in cytosol
   enzyme: naphthoyl-CoA synthase [Synechocystis sp. PCC 6803], encoded by menB (P73495)
   enzyme: naphthoyl-CoA synthase [Mycobacterium tuberculosis], encoded by menB (Rv0548c)
7. 1,4-dihydroxy-2-naphthoyl-CoA + H2O => H+ + 1,4-dihydroxy-2-naphthoate + coenzyme A (EC 3.1.2.28)
   enzyme: 1,4-dihydroxy-2-naphthoyl-CoA thioesterase, gene not recorded (protein DHNA-CoA thioesterase)
   enzyme: 1,4-dihydroxy-2-naphthoyl-CoA thiolesterase, gene not recorded (protein PHYLLO [multifunctional])
   enzyme: 1,4-dihydroxy-2-naphthoyl-CoA hydrolase [Synechocystis sp. PCC 6803], encoded by slr0204
   enzyme: 1,4-dihydroxy-2-naphthoyl-CoA thioesterase [Arabidopsis thaliana], encoded by DHNAT2 (At5g48950); located in peroxisome
   enzyme: 1,4-dihydroxy-2-naphthoyl-CoA hydrolase [Escherichia coli], encoded by menI (b1686); located in cytosol
   enzyme: 1,4-dihydroxy-2-naphthoyl-CoA hydrolase [Arabidopsis thaliana], encoded by DHNAT1; located in peroxisome
   enzyme: 1,4-dihydroxy-2-naphthoyl-CoA hydrolase [Arabidopsis thaliana], encoded by PHYLLO; located in chloroplast
8. geranyl diphosphate + 7 isopentenyl diphosphate => all-trans-nonaprenyl diphosphate + 7 diphosphate (EC 2.5.1.84)
   enzyme: solanesyl diphosphate synthase [Rhodobacter capsulatus], encoded by sds1 (O24743)
9. all-trans-nonaprenyl diphosphate + 1,4-dihydroxy-2-naphthoate + H+ => demethylmenaquinol-9 + diphosphate + CO2 (EC 2.5.1.74)
   enzyme: 1,4-dihydroxy-2-naphthoate:polyprenyltransferase, gene not recorded
   follows step 7

Genes (19): ICS1, pchA, vibC, menF, entC, dhbC, irp9, ICS, menD, PHYLLO, menH, menC, menE, menB, slr0204, DHNAT2, menI, DHNAT1, sds1

This is the pathway superpathway of demethylmenaquinol-9 biosynthesis

Identifier: PWY-5862
Synonyms: superpathway of demethylmenaquinone-9 biosynthesis
Pathway class: Demethylmenaquinol Biosynthesis
Sub-pathways: demethylmenaquinol-9 biosynthesis; nonaprenyl diphosphate biosynthesis I; 2-carboxy-1,4-naphthoquinol biosynthesis
Linked pathways: geranyl diphosphate -> geranyl diphosphate biosynthesis; chorismate -> chorismate biosynthesis I; 2-demethylmenaquinone-9 -> menaquinol-9 biosynthesis
Expected taxonomic range: Bacteria
Key reactions: o-succinylbenzoate-CoA ligase
